Pathway figure: Mechanisms by which SARS-CoV-2 promotes muscle wasting and sarcopenia
Paper: The Relevance of a Physical Active Lifestyle and Physical Fitness on Immune Defense: Mitigating Disease Burden, With Focus on COVID-19 Consequences. Tayrine Ordonio Filgueira, et al. Front Immunol. 2021;12:587146. PMC7892446, F2
Automatic matches of the figure's words to Homo sapiens gene names (unchecked): ACE2, IGF1R, SMAD3, SMAD2, SOCS3, MTOR
Automatic matches of the figure's words to Mus musculus gene names (unchecked): Ace2, Igf1r, Smad3, Smad2, Socs3, Mtor

Caption: Mechanisms by which SARS-CoV-2 promotes muscle wasting and sarcopenia. A proposed mechanism is attributed to the direct viral infection, given that ACE receptors are widely expressed in skeletal muscle, especially in satellite cells. Another mechanism is attributed to the interaction between SARS-CoV-2 and the ACE2 receptor in respiratory epithelial cells that diminishes the biodisponibility of the ACE2 receptor. This promotes a deregulation in the renin-angiotensin-system with elevation in Ang II and decreasing in Ang 1-7. Ang II leads to increased levels of myostatin and IL-6 and decreased IGF-1 expression. Myostatin modulates the intracellular signaling molecules SMAD2/SMAD3, leading to increased expression of atrogens, such as MuRF-1 and atrogin-1, and inhibits PI3K/Akt/mTOR signaling. Moreover, increased IL-6 expression plays a role through SOCS3 which also inhibits the IGF1-R signaling pathway. Together, these activities promote increased protein breakdown and decrease protein synthesis in muscle, which leads to muscle wasting and disability. Ang, angiotensin; MuRF-1, muscle ring finger 1; IGF1, insulin-like growth factor 1; IGF1-R, insulin-like growth factor 1 receptor; PI3K, phosphoinositide 3-kinase; Akt, protein kinase B; mTOR, mammalian target of rapamycin; SOCS, suppressor of cytokine signaling.
